Text mining of the figure suggests these Homo sapiens genes: ABI2

Caption: Nitrate signaling in the integrative regulation of N metabolism and plant growth. In response to low N concentrations, NPF6.3 can switch to high-affinity status after the phosphorylation by CBL1/9–CIPK23 complex, which is inhibited by phosphatases ABI2. In response to high external N level, the dephosphorylated NPF6.3 tend to form a dimer with low-affinity activity. The dual-affinity nitrate transporter NPF6.3 also act as a nitrate sensor to trigger calcium signals. The calcium-dependent protein kinase CPK10/30/32 can phosphorylate NLP7 and cause its nuclear retention, then consequently regulates N-responsive N assimilation and plant growth. In rice, the NPF6.3 ortholog OsNRT1.1B could recruit NBIP1 (an E3 ligase) and degrade SPX4 via 26S proteasome, thereby releasing the rice ortholog OsNLP3 protein into the nucleus. TCP20 is a key component in regulating root foraging progress. The interaction between TCP20 and NLP6/7 plays key roles in the expression regulations of target genes. In addition, G protein is also required for nitrate sensing and responses. Some a receptor like kinase (RLK) interact with Gα subunit and then release the freely Gβγ dimer, which can modulate the downstream effectors (i.e., MADS family transcription factor). miR393-AFB regulatory module integrate auxin signaling pathway into nitrate responsive plant growth. Besides that, NLP7 transcription factor can directly induce the expressions of auxin biosynthetic gene TAR2 and auxin efflux gene PIN7, consequently leading to changes of cellular auxin levels. In the absent of nitrate, NPF6.3 facilitates auxin away from the lateral root primordium tip and inhibit the lateral root outgrowth
Paper: Improving coordination of plant growth and nitrogen metabolism for sustainable agriculture. Xiang Han, et al. aBIOTECH. 2020 Oct;1(4):255-275. PMC9590520, F2
Pathway figure: Improving coordination of plant growth and nitrogen metabolism for sustainable agriculture
